Relations of Homo sapiens MIR4756 in Comparative Toxicogenomics Database, through Pathway Commons

MIR4756 is affected by Lactic Acid [PMID 30851411].